Candidate Homo sapiens genes, from OCR of the figure and alias matching: PTEN, MDM2, MDM4, SMYD2, CCNE1, RB1, MAPKAPK3

Caption: A schematic model for SET and MYND domain-containing protein 2 driving pancreatic cancer development via methylation of nonhistone proteins. SET and MYND domain-containing protein 2 (SMYD2) can methylate several nonhistone proteins that may be involved in pancreatic cancer tumorigenesis, including p53, PTEN, retinoblastomaassociated protein (RB), and mitogen-activated protein kinase activated protein kinase 3 (MAPKAPK3). SMYD2 methylates and inactivates p53 to promote cell proliferation. PTEN is downregulated by SMYD2-mediated methylation, which promotes cell proliferation through activation of PI3K signaling. Methylation of RB by SMYD2 enhances RB phosphorylation, which allows E2F to disassociate from the RB-E2F complex and enhances E2F activity to promote cell cycle progression. SMYD2 impacts the RTK/Ras pathway through methylation of MAPKAPK3 to promote cell growth. MAPKAPK3: Mitogen-activated protein kinase activated protein kinase 3; RB: Retinoblastoma-associated protein.
Paper: Mechanistic and functional extrapolation of SET and MYND domain-containing protein 2 to pancreatic cancer. Eid Alshammari, et al. World J Gastroenterol. 2022 Aug 7;28(29):3753-3766. PMC9367238, F2
Pathway figure: Mechanistic and functional extrapolation of SET and MYND domain-containing protein 2 to pancreatic cancer
